Deleted entry
EC 1.13.12.10
Class: Oxidoreductases > Acting on single donors with incorporation of molecular oxygen (oxygenases) > With incorporation of one atom of oxygen (internal monooxygenases or internal mixed-function oxidases)

Comment:
Deleted entry: lysine 6-monooxygenase. Reaction covered by EC 1.14.13.59, L-lysine 6-monooxygenase (NADPH)

History:
EC 1.13.12.10 created 1989, modified 1999, deleted 2001
